WNK3
Type: protein
Organism: Homo sapiens
Identifier: Q9BYP7
Protein name: Serine/threonine-protein kinase WNK3

Curated causal relations that act on it:
- KLHL2 (Kelch-like protein 2) destabilizes WNK3 by binding.
  Evidence (PMID 23838290; Homo sapiens, HEK-293 cell): We found that KLHL2, as well as KLHL3, was co-immunoprecipitated with all four WNK isoforms. The direct interaction of KLHL2 with WNKs was confirmed on fluorescence correlation spectroscopy. Co-expression of KLHL2 and Cullin3 decreased the abundance of WNK1, WNK3 and WNK4 within HEK293T cells, and a significant increase of WNK4 ubiquitination by KLHL2 and Cullin3 was observed both in HEK293T cells and in an in vitro ubiquitination assay. These results suggest that KLHL2-Cullin3 also functions as an E3-ligase for WNK isoforms within the body.
- Cullin 3-RBX1-Skp1 (complex: RBX1, SKP1, CUL3) destabilizes WNK3 by polyubiquitination.
  Evidence (PMID 23838290; Homo sapiens, HEK-293 cell): We found that KLHL2, as well as KLHL3, was co-immunoprecipitated with all four WNK isoforms. The direct interaction of KLHL2 with WNKs was confirmed on fluorescence correlation spectroscopy. Co-expression of KLHL2 and Cullin3 decreased the abundance of WNK1, WNK3 and WNK4 within HEK293T cells, and a significant increase of WNK4 ubiquitination by KLHL2 and Cullin3 was observed both in HEK293T cells and in an in vitro ubiquitination assay. These results suggest that KLHL2-Cullin3 also functions as an E3-ligase for WNK isoforms within the body.